Loira2012_MetabolicNetwork_Y.lipolytica (BioModels MODEL1111190000): genome-scale metabolic model of Yarrowia lipolytica
This model is from the article:
A genome-scale metabolic model of the lipid-accumulating yeast Yarrowia lipolytica
Nicolas Loira, Thierry Dulermo, Jean-Marc Nicaud and David J Sherman BMC Systems Biology 2012, 6:35 doi: 10.1186/1752-0509-6-35 ,
Yarrowia lipolytica is an oleaginous yeast which has emerged as an important microorganism for several biotechnological processes, such as the production of organic acids, lipases and proteases. It is also considered a good candidate for single-cell oil production. Although some of its metabolic pathways are well studied, its metabolic engineering is hindered by the lack of a genome-scale model that integrates the current knowledge about its metabolism. Results
Combining in silico tools and expert manual curation, we have produced an accurate genome-scale metabolic model for Y. lipolytica. Using a scaffold derived from a functional metabolic model of the well-studied but phylogenetically distant yeast S. cerevisiae, we mapped conserved reactions, rewrote gene associations, added species-specific reactions and inflected specialized copies of scaffold reactions to account for species-specific expansion of protein families. We used physiological measures obtained under lab conditions to validate our predictions. Conclusions
Y. lipolytica iNL895represents the first well-annotated metabolic model of an oleaginous yeast, providing a reference for future metabolic improvement, and a starting point for the metabolic reconstruction of other species in the Yarrowia clade and other oleaginous yeasts.
Note: This SBML representation of the Yarrowia lipolytica metabolic network is made available under the Creative Commons Attribution-Share Alike 3.0 Unported Licence (see www.creativecommons.org).

The model has 2002 reactions, 1847 metabolites and 899 genes. Metabolites by compartment: cytoplasm 625, mitochondrion 312, endoplasmic reticulum 208, extracellular 174, boundary 172, lipid particle 95, peroxisome 77, Golgi 50, nucleus 49, cell envelope 47, vacuole 34, vacuolar membrane 3, endoplasmic reticulum membrane 1.

Subsystems (reactions, genes):
- Reactions with no subsystem: 1296, 631
- Transport reactions: 690, 286
- Exchange and demand reactions: 16, 0

Biomass reaction biomass production: 1.1358 (1->3)-beta-D-glucan + 0.051 AMP + 59.276 ATP + 0.05 CMP + 0.003587 dAMP + 0.002432 dCMP + 0.002432 dGMP + 0.003587 dTMP + 0.32518 L-glycine + 0.51852 glycogen + 0.051 GMP + lipid + 0.82099 mannan + 0.02 sulphate + 0.067 UMP + 0.0009 riboflavin + 1e-06 (1->6)-beta-D-glucan + 0.04288 Cys-tRNA(Cys) + 0.268 Glu-tRNA(Glu) + 0.25371 Ser-tRNA(Ser) + 0.075041 His-tRNA(His) + 0.25014 Leu-tRNA(Leu) + 0.35734 Ala-tRNA(Ala) + 0.268 Gln-tRNA(Gln) + 0.028 Trp-tRNA(Trp) + 0.17152 Asp-tRNA(Asp) + 0.19653 Thr-tRNA(Thr) + 0.12864 Pro-tRNA(Pro) + 0.17152 Asn-tRNA(Asn) + 0.050027 Met-tRNA(Met) + 0.096481 Tyr-tRNA(Tyr) + 0.25728 Val-tRNA(Val) + 0.11435 Phe-tRNA(Phe) + 0.13579 Arg-tRNA(Arg) + 0.23942 Lys-tRNA(Lys) + 0.17152 Ile-tRNA(Ile) + 1e-06 Gly-tRNA(Gly) => 59.276 ADP + biomass + 59.305 phosphate + 0.04288 tRNA(Cys), cytoplasmic + 0.268 tRNA(Glu), cytoplasmic + 0.25371 tRNA(Ser), cytoplasmic + 0.075041 tRNA(His), cytoplasmic + 0.25014 tRNA(Leu), cytoplasmic + 0.35734 tRNA(Ala), cytoplasmic + 0.268 tRNA(Gln), cytoplasmic + 0.028 tRNA(Trp), cytoplasmic + 0.17152 tRNA(Asp), cytoplasmic + 0.19653 tRNA(Thr), cytoplasmic + 0.12864 tRNA(Pro), cytoplasmic + 0.17152 tRNA(Asn), cytoplasmic + 0.050027 tRNA(Met), cytoplasmic + 0.096481 tRNA(Tyr), cytoplasmic + 0.25728 tRNA(Val), cytoplasmic + 0.11435 tRNA(Phe), cytoplasmic + 0.13579 tRNA(Arg), cytoplasmic + 0.23942 tRNA(Lys), cytoplasmic + 0.17152 tRNA(Ile), cytoplasmic + 1e-06 tRNA(Gly), cytoplasmic